A drug group

## Class
- Neuropsychiatric agent
- DG01491  Muscarinic cholinergic receptor antagonist

The drug group described above: Dihexyverine
KEGG drug group DG00033

## Members
- D07821  Dihexyverine (INN)
- D03824  Dihexyverine hydrochloride (USAN)

## Comment
- ATC code: A03AA08
